Type: peptide

Targets:
- PAC1 receptor [ADCYAP1R1] (agonist, full agonist; human)
- VPAC1 receptor [VIPR1] (agonist; pKd 9.4; human; PMID 10801840)
- VPAC2 receptor [VIPR2] (agonist; pKd 9.2; human; PMID 10801840)

Ligand: [125I]VIP (human, mouse, rat)